Relations of Homo sapiens IRGM in Comparative Toxicogenomics Database, through Pathway Commons

IRGM is affected by 15-acetyldeoxynivalenol [PMID 23792671]; Glyphosate [PMID 31874349]; N(alpha)-methyl-L-tryptophan [PMID 31054353]; benzo[a]pyrene [PMID 27901495]; butanal [PMID 26079696]; dimethyl sulfoxide [PMID 24834073]; ginsenoside Re [PMID 20230918]; propanal [PMID 26079696]; trichostatin A [PMID 28542535]; valproic acid [PMID 29154799].